Organism: Homo sapiens
Source: CORUM
Cell line: HEK293T cells
Purification: fluorescent resonance energy transfer
Reference: PMID 20171159

Subunits (2):
- GALR1 (galanin receptor 1): Galanin receptor type 1
- HTR1A (5-hydroxytryptamine receptor 1A): 5-hydroxytryptamine receptor 1A

Complex: GALR1-HTR1A complex
Evidence has been obtained for the existence of GalR1-5-HT1A heteromers. The signaling experiments on these heteromers indicate that trans-inhibition phenomena develop over their interface via allosteric mechanisms that block the development of excessive activation of Gi/o with exaggerated inhibition of adenylyl cyclase and stimulation of MAPK activities (PMID: 20171159).
Functions: MAPK cascade; G protein-coupled receptor signaling pathway; serotonin receptor signaling pathway; cAMP-mediated signaling
